RHEA:34251: 1-deoxysphinganine + NADP(+) = 1-deoxy-3-dehydrosphinganine + NADPH + H(+)

Participants:
- 1-deoxysphinganine [1-deoxysphinganine(1+)]: CHEBI:67109; formula C18H40NO, charge 1; SMILES CCCCCCCCCCCCCCC[C@@H](O)[C@H](C)[NH3+]
- NADP(+) [NADP(3−)]: CHEBI:58349; formula C21H25N7O17P3, charge -3; SMILES NC(=O)c1ccc[n+]([C@@H]2O[C@H](COP(=O)([O-])OP(=O)([O-])OC[C@H]3O[C@@H](n4cnc5c(N)ncnc54)[C@H](OP(=O)([O-])[O-])[C@@H]3O)[C@@H](O)[C@H]2O)c1
- 1-deoxy-3-dehydrosphinganine [1-deoxy-3-dehydrosphinganine(1+)]: CHEBI:68828; formula C18H38NO, charge 1; SMILES CCCCCCCCCCCCCCCC(=O)[C@H](C)[NH3+]
- NADPH [NADPH(4−)]: CHEBI:57783; formula C21H26N7O17P3, charge -4; SMILES NC(=O)C1=CN([C@@H]2O[C@H](COP(=O)([O-])OP(=O)([O-])OC[C@H]3O[C@@H](n4cnc5c(N)ncnc54)[C@H](OP(=O)([O-])[O-])[C@@H]3O)[C@@H](O)[C@H]2O)C=CC1
- H(+) [hydron]: CHEBI:15378; formula H, charge 1; SMILES [H+]
Reaction SMILES (left to right): CCCCCCCCCCCCCCC[C@@H](O)[C@H](C)[NH3+].NC(=O)C1=CC=C[N+]([C@@H]2O[C@H](COP(=O)([O-])OP(=O)([O-])OC[C@H]3O[C@@H](N4C=NC5=C4N=CN=C5N)[C@H](OP(=O)([O-])[O-])[C@@H]3O)[C@@H](O)[C@H]2O)=C1>>CCCCCCCCCCCCCCCC(=O)[C@H](C)[NH3+].NC(=O)C1=CN([C@@H]2O[C@H](COP(=O)([O-])OP(=O)([O-])OC[C@H]3O[C@@H](N4C=NC5=C4N=CN=C5N)[C@H](OP(=O)([O-])[O-])[C@@H]3O)[C@@H](O)[C@H]2O)C=CC1.[H+]
Status: approved, chemically balanced.
